Organism: Homo sapiens

Regulation collected from pathway and interaction resources:
XBP1 (X-box-binding protein 1) induces transcription of [this gene product] [TransmiR; PMID 22002058]

Target: hsa-miR-346
Identifier: MIMAT0000773